Organism: Mus musculus

Ligands in cell-cell communication lists:
Fst (Follistatin): listed by OmniPath ligrecextra; inhibition; PMID 12242034

Receptor: Inhbe
Protein name: Inhibin beta E chain